Alprostadil
Bos taurus, Comparative Toxicogenomics Database, MeSH D000527

Alprostadil results in decreased expression of mRNA:
- PTGER2, PTGER4 (PMID 22120546)

Alprostadil results in increased expression of mRNA:
- PTGER3, PTGFR (PMID 22120546)

Effects on cell and tissue processes:
- Alprostadil results in increased activation of adenylate cyclase activity, in Trabecular Meshwork, Subcellular Fractions (PMID 8103041)
